Organism: Rhizobium etli (strain ATCC 51251 / DSM 11541 / JCM 21823 / NBRC 15573 / CFN 42)

Member: L-erythrulose-1-phosphate isomerase, gene eryH (RHE_PF00040), UniProt Q2JZQ2, EC 5.3.1.33
  L-erythrulose 1-phosphate = D-erythrulose 4-phosphate [RHEA:49588]
  Location: Cytoplasm
  Evidence for the pathway: by similarity

Pathway: erythritol degradation (carbohydrate metabolism) in Rhizobium etli (strain ATCC 51251 / DSM 11541 / JCM 21823 / NBRC 15573 / CFN 42).
